4-(5-benzo(1,3)dioxol-5-yl-4-pyridin-2-yl-1H-imidazol-2-yl)benzamide
organism not stated, Comparative Toxicogenomics Database, MeSH C459179

4-(5-benzo(1,3)dioxol-5-yl-4-pyridin-2-yl-1H-imidazol-2-yl)benzamide results in decreased activity of protein:
- SMAD2, SMAD3 (PMID 21520325)
- TGFB1 (PMID 22363485)
- TGFBR1 (PMID 21613822)

Interactions in context:
- 4-(5-benzo(1,3)dioxol-5-yl-4-pyridin-2-yl-1H-imidazol-2-yl)benzamide inhibits the reaction [Oxygen deficiency results in increased expression of CSRP2 protein] (PMID 36414118)
- [4-(5-benzo(1,3)dioxol-5-yl-4-pyridin-2-yl-1H-imidazol-2-yl)benzamide results in decreased activity of [SMAD2 protein co-treated with SMAD3 protein]] inhibits the reaction [EGF protein results in increased chemical synthesis of Hyaluronic Acid] (PMID 21520325)
- [4-(5-benzo(1,3)dioxol-5-yl-4-pyridin-2-yl-1H-imidazol-2-yl)benzamide results in decreased activity of [SMAD2 protein co-treated with SMAD3 protein]] which results in decreased susceptibility to EGF protein (PMID 21520325)
- 4-(5-benzo(1,3)dioxol-5-yl-4-pyridin-2-yl-1H-imidazol-2-yl)benzamide inhibits the reaction [Oxygen deficiency results in increased expression of SP1 protein] (PMID 36414118)
